UNCX (Homo sapiens): relations recorded in Comparative Toxicogenomics Database

UNCX is affected by Arsenic [PMID 25304211]; CHIR 99021 [PMID 31711903]; abacavir [PMID 31711903]; all-trans-retinoic acid [PMID 31711903, 33167477]; benzo[a]pyrene [PMID 27901495]; cadmium atom [PMID 35301059]; caffeine [PMID 31711903]; dabigatran [PMID 31711903]; ethylene glycol [PMID 31711903]; glycolic acid [PMID 31711903]; isotretinoin [PMID 31711903]; nilotinib [PMID 31711903]; penicillin [PMID 31711903]; phenytoin [PMID 31711903]; streptomycin [PMID 31711903]; thalidomide [PMID 31711903]; triclosan [PMID 30510588]; valproic acid [PMID 29154799, 31711903].